# EmrE multidrug transporter complex
Organism: Escherichia coli K-12
Complex Portal accession: CPX-2121
Also called: EmrE multidrug transporter; EmrE multidrug transporter complex
Assembly: Homodimer

Transmembrane homodimer that transports positively charged hydrophobic xenobiotics across the plasma membrane into the periplasmic space, coupling efflux to the inward movement of protons across the cell membrane thereby conferring resistance to a wide range of toxic compounds (e.g. methyl viologen, ethidium bromide and acriflavine).

Properties: EmrE binds substrates as an anti-parallel homodimer with the bound substrate occupying a chamber surrounded by six helices, three from each monomer.

Gene Ontology: cellular response to xenobiotic stimulus (GO:0071466); xenobiotic detoxification by transmembrane export across the plasma membrane (GO:1990961); EmrE multidrug transporter complex (GO:1990207); xenobiotic transmembrane transporter activity (GO:0042910)

Components:
emrE (Multidrug transporter EmrE, UniProt P23895), 2 copies

PDB structures: 3b5d, 3b61, 3b62
EMDB maps: 1087
Evidence: physical interaction evidence used in manual assertion (ECO:0000353); intact:EBI-15671313
References: PMID 22326892